MNXR143130: UDP-GlcNAc:dolichol-phosphate GlcNAc phosphotransferase (liver)

Reaction: 10 UDP-N-acetyl-alpha-D-glucosamine + Dolichol phosphate, human liver homolog = 10 UMP + N-Acetyl-D-glucosaminyldiphosphodolichol, human liver homolog
Not balanced or not checked.

The same reaction in each source database:
- BiGG GLCNACPT_L (UDP-GlcNAc:dolichol-phosphate GlcNAc phosphotransferase (liver)): UMP C9H11N2O9P + 0.1 N-Acetyl-D-glucosaminyldiphosphodolichol, human liver homolog = UDP-N-acetyl-D-glucosamine + 0.1 Dolichol phosphate, human liver homolog
